Organism: Albidiferax ferrireducens (strain ATCC BAA-621 / DSM 15236 / T118) (Rhodoferax ferrireducens)

Sub-pathway: L-arginine from L-ornithine and carbamoyl phosphate
Step 3 of 3: Argininosuccinate lyase, gene argH (Rfer_1710), UniProt Q21XR4, EC 4.3.2.1
  2-(N(omega)-L-arginino)succinate = fumarate + L-arginine [RHEA:24020]
  Location: Cytoplasm
  Evidence for the pathway: by sequence model

Sub-pathway: N(2)-acetyl-L-ornithine from L-glutamate
Step 2 of 4: Acetylglutamate kinase, gene argB (Rfer_3524), UniProt Q21SM4, EC 2.7.2.8
  N-acetyl-L-glutamate + ATP = N-acetyl-L-glutamyl 5-phosphate + ADP [RHEA:14629]
  Location: Cytoplasm
  Function: Catalyzes the ATP-dependent phosphorylation of N-acetyl-L-glutamate.
  Evidence for the pathway: by sequence model

Pathway: L-arginine biosynthesis (amino-acid biosynthesis) in Albidiferax ferrireducens (strain ATCC BAA-621 / DSM 15236 / T118) (Rhodoferax ferrireducens).
